Dimethylallyl diphosphate biosynthesis in Yersinia pseudotuberculosis serotype O:1b (strain IP 31758)

Class: Isoprenoid biosynthesis

Sub-pathway: dimethylallyl diphosphate from (2E)-4-hydroxy-3-methylbutenyl diphosphate
Step 1 of 1: 4-hydroxy-3-methylbut-2-enyl diphosphate reductase, gene ispH (YpsIP31758_3457), UniProt A7FMD4, EC 1.17.7.4
  isopentenyl diphosphate + 2 oxidized [2Fe-2S]-[ferredoxin] + H2O = (2E)-4-hydroxy-3-methylbut-2-enyl diphosphate + 2 reduced [2Fe-2S]-[ferredoxin] + 2 H(+) [RHEA:24488]
  dimethylallyl diphosphate + 2 oxidized [2Fe-2S]-[ferredoxin] + H2O = (2E)-4-hydroxy-3-methylbut-2-enyl diphosphate + 2 reduced [2Fe-2S]-[ferredoxin] + 2 H(+) [RHEA:24825]
  Cofactors: [4Fe-4S] cluster
  Evidence for the pathway: by sequence model
